Caption: Schematic representation of the order of OTA biosynthetic pathway and the proteins demonstrated involved. Dashed arrows represent hypothesized enzymatic steps.
Paper: Identification of a Halogenase Involved in the Biosynthesis of Ochratoxin A in Aspergillus carbonarius. Massimo Ferrara, et al. Appl Environ Microbiol. 2016 Sep 15;82(18):5631-5641. PMC5007760, F5
Pathway figure: Schematic representation of the order of OTA biosynthetic pathway and the proteins demonstrated involved
